Taz1p (UniProt N1NWI7) (part 21 of 35)

Organism: Saccharomyces cerevisiae S288C

Reactions:
2-MLCL(15:1(9Z)/15:1(9Z)/16:0/0:0) => CL(15:1(9Z)/15:1(9Z)/16:0/18:0) => CL(15:1(9Z)/15:1(9Z)/16:0/18:0)
2-MLCL(15:1(9Z)/15:1(9Z)/16:0/0:0) => CL(15:1(9Z)/15:1(9Z)/16:0/18:1(11Z))
2-MLCL(15:1(9Z)/15:1(9Z)/16:0/0:0) => CL(15:1(9Z)/15:1(9Z)/16:0/18:1(9Z))
2-MLCL(15:1(9Z)/15:1(9Z)/16:0/0:0) => CL(15:1(9Z)/15:1(9Z)/16:0/20:0)
2-MLCL(15:1(9Z)/15:1(9Z)/16:0/0:0) => CL(15:1(9Z)/15:1(9Z)/16:0/20:1(11Z))
2-MLCL(15:1(9Z)/15:1(9Z)/16:0/0:0) => CL(15:1(9Z)/15:1(9Z)/16:0/20:1(13Z))
2-MLCL(15:1(9Z)/15:1(9Z)/16:0/0:0) => CL(15:1(9Z)/15:1(9Z)/16:0/22:0)
2-MLCL(15:1(9Z)/15:1(9Z)/16:0/0:0) => CL(15:1(9Z)/15:1(9Z)/16:0/22:1(11Z))
2-MLCL(15:1(9Z)/15:1(9Z)/16:0/0:0) => CL(15:1(9Z)/15:1(9Z)/16:0/22:1(9Z)) => CL(15:1(9Z)/15:1(9Z)/16:0/22:1(9Z))
2-MLCL(15:1(9Z)/15:1(9Z)/16:0/0:0) => CL(15:1(9Z)/15:1(9Z)/16:0/24:0) => CL(15:1(9Z)/15:1(9Z)/16:0/24:0)
2-MLCL(15:1(9Z)/15:1(9Z)/16:0/0:0) => CL(15:1(9Z)/15:1(9Z)/16:0/24:1(11Z))
2-MLCL(15:1(9Z)/15:1(9Z)/16:0/0:0) => CL(15:1(9Z)/15:1(9Z)/16:0/24:1(9Z))
2-MLCL(15:1(9Z)/15:1(9Z)/16:0/0:0) => CL(15:1(9Z)/15:1(9Z)/16:0/26:0) => CL(15:1(9Z)/15:1(9Z)/16:0/26:0)
2-MLCL(15:1(9Z)/15:1(9Z)/16:0/0:0) => CL(15:1(9Z)/15:1(9Z)/16:0/26:1(11Z))
2-MLCL(15:1(9Z)/15:1(9Z)/16:0/0:0) => CL(15:1(9Z)/15:1(9Z)/16:0/26:1(9Z))
2-MLCL(16:0/16:0/16:0/0:0) => CL(15:1(9Z)/15:1(9Z)/16:1(11Z)/18:0)
2-MLCL(16:0/16:0/16:0/0:0) => CL(15:1(9Z)/15:1(9Z)/16:1(11Z)/18:1(11Z)) => CL(15:1(9Z)/15:1(9Z)/16:1(11Z)/18:1(11Z))
2-MLCL(16:0/16:0/16:0/0:0) => CL(15:1(9Z)/15:1(9Z)/16:1(11Z)/18:1(9Z))
2-MLCL(16:0/16:0/16:0/0:0) => CL(15:1(9Z)/15:1(9Z)/16:1(11Z)/20:0)
2-MLCL(16:0/16:0/16:0/0:0) => CL(15:1(9Z)/15:1(9Z)/16:1(11Z)/20:1(11Z))
2-MLCL(16:0/16:0/16:0/0:0) => CL(15:1(9Z)/15:1(9Z)/16:1(11Z)/20:1(13Z))
2-MLCL(16:0/16:0/16:0/0:0) => CL(15:1(9Z)/15:1(9Z)/16:1(11Z)/22:0)
2-MLCL(16:0/16:0/16:0/0:0) => CL(15:1(9Z)/15:1(9Z)/16:1(11Z)/22:1(11Z))
2-MLCL(16:0/16:0/16:0/0:0) => CL(15:1(9Z)/15:1(9Z)/16:1(11Z)/22:1(9Z)) => CL(15:1(9Z)/15:1(9Z)/16:1(11Z)/22:1(9Z))
2-MLCL(16:0/16:0/16:0/0:0) => CL(15:1(9Z)/15:1(9Z)/16:1(11Z)/24:0)
2-MLCL(16:0/16:0/16:0/0:0) => CL(15:1(9Z)/15:1(9Z)/16:1(11Z)/24:1(11Z)) => CL(15:1(9Z)/15:1(9Z)/16:1(11Z)/24:1(11Z))
2-MLCL(16:0/16:0/16:0/0:0) => CL(15:1(9Z)/15:1(9Z)/16:1(11Z)/24:1(9Z))
2-MLCL(16:0/16:0/16:0/0:0) => CL(15:1(9Z)/15:1(9Z)/16:1(11Z)/26:0)
2-MLCL(16:0/16:0/16:0/0:0) => CL(15:1(9Z)/15:1(9Z)/16:1(11Z)/26:1(11Z)) => CL(15:1(9Z)/15:1(9Z)/16:1(11Z)/26:1(11Z))
2-MLCL(16:0/16:0/16:0/0:0) => CL(15:1(9Z)/15:1(9Z)/16:1(11Z)/26:1(9Z))
2-MLCL(16:0/16:0/16:0/0:0) => CL(15:1(9Z)/15:1(9Z)/16:1(9Z)/18:0)
2-MLCL(16:0/16:0/16:0/0:0) => CL(15:1(9Z)/15:1(9Z)/16:1(9Z)/18:1(11Z))
2-MLCL(16:0/16:0/16:0/0:0) => CL(15:1(9Z)/15:1(9Z)/16:1(9Z)/18:1(9Z))
2-MLCL(16:0/16:0/16:0/0:0) => CL(15:1(9Z)/15:1(9Z)/16:1(9Z)/20:0) => CL(15:1(9Z)/15:1(9Z)/16:1(9Z)/20:0)
2-MLCL(16:0/16:0/16:0/0:0) => CL(15:1(9Z)/15:1(9Z)/16:1(9Z)/20:1(11Z))
2-MLCL(16:0/16:0/16:0/0:0) => CL(15:1(9Z)/15:1(9Z)/16:1(9Z)/20:1(13Z)) => CL(15:1(9Z)/15:1(9Z)/16:1(9Z)/20:1(13Z))
2-MLCL(16:0/16:0/16:0/0:0) => CL(15:1(9Z)/15:1(9Z)/16:1(9Z)/22:0) => CL(15:1(9Z)/15:1(9Z)/16:1(9Z)/22:0)
2-MLCL(16:0/16:0/16:0/0:0) => CL(15:1(9Z)/15:1(9Z)/16:1(9Z)/22:1(11Z))
2-MLCL(16:0/16:0/16:0/0:0) => CL(15:1(9Z)/15:1(9Z)/16:1(9Z)/22:1(9Z)) => CL(15:1(9Z)/15:1(9Z)/16:1(9Z)/22:1(9Z))
2-MLCL(16:0/16:0/16:0/0:0) => CL(15:1(9Z)/15:1(9Z)/16:1(9Z)/24:0) => CL(15:1(9Z)/15:1(9Z)/16:1(9Z)/24:0)
2-MLCL(16:0/16:0/16:0/0:0) => CL(15:1(9Z)/15:1(9Z)/16:1(9Z)/24:1(11Z))
2-MLCL(16:0/16:0/16:0/0:0) => CL(15:1(9Z)/15:1(9Z)/16:1(9Z)/24:1(9Z)) => CL(15:1(9Z)/15:1(9Z)/16:1(9Z)/24:1(9Z))
2-MLCL(16:0/16:0/16:0/0:0) => CL(15:1(9Z)/15:1(9Z)/16:1(9Z)/26:0) => CL(15:1(9Z)/15:1(9Z)/16:1(9Z)/26:0)
2-MLCL(16:0/16:0/16:0/0:0) => CL(15:1(9Z)/15:1(9Z)/16:1(9Z)/26:1(11Z))
2-MLCL(16:0/16:0/16:0/0:0) => CL(15:1(9Z)/15:1(9Z)/16:1(9Z)/26:1(9Z))
2-MLCL(16:0/16:0/16:0/0:0) => CL(15:1(9Z)/15:1(9Z)/18:0/18:1(11Z)) => CL(15:1(9Z)/15:1(9Z)/18:0/18:1(11Z))
2-MLCL(16:0/16:0/16:0/0:0) => CL(15:1(9Z)/15:1(9Z)/18:0/18:1(9Z))
2-MLCL(16:0/16:0/16:0/0:0) => CL(15:1(9Z)/15:1(9Z)/18:0/20:0) => CL(15:1(9Z)/15:1(9Z)/18:0/20:0)
2-MLCL(16:0/16:0/16:0/0:0) => CL(15:1(9Z)/15:1(9Z)/18:0/20:1(11Z)) => CL(15:1(9Z)/15:1(9Z)/18:0/20:1(11Z))
2-MLCL(16:0/16:0/16:0/0:0) => CL(15:1(9Z)/15:1(9Z)/18:0/20:1(13Z)) => CL(15:1(9Z)/15:1(9Z)/18:0/20:1(13Z))
2-MLCL(16:0/16:0/16:0/0:0) => CL(15:1(9Z)/15:1(9Z)/18:0/22:0)
2-MLCL(16:0/16:0/16:0/0:0) => CL(15:1(9Z)/15:1(9Z)/18:0/22:1(11Z))
2-MLCL(16:0/16:0/16:0/0:0) => CL(15:1(9Z)/15:1(9Z)/18:0/22:1(9Z))
2-MLCL(16:0/16:0/16:0/0:0) => CL(15:1(9Z)/15:1(9Z)/18:0/24:0) => CL(15:1(9Z)/15:1(9Z)/18:0/24:0)
2-MLCL(16:0/16:0/16:0/0:0) => CL(15:1(9Z)/15:1(9Z)/18:0/24:1(11Z))
2-MLCL(16:0/16:0/16:0/0:0) => CL(15:1(9Z)/15:1(9Z)/18:0/24:1(9Z))
2-MLCL(16:0/16:0/16:0/0:0) => CL(15:1(9Z)/15:1(9Z)/18:1(11Z)/20:0) => CL(15:1(9Z)/15:1(9Z)/18:1(11Z)/20:0)
2-MLCL(16:0/16:0/16:0/0:0) => CL(15:1(9Z)/15:1(9Z)/18:1(11Z)/20:1(11Z)) => CL(15:1(9Z)/15:1(9Z)/18:1(11Z)/20:1(11Z))
2-MLCL(16:0/16:0/16:0/0:0) => CL(15:1(9Z)/15:1(9Z)/18:1(11Z)/20:1(13Z)) => CL(15:1(9Z)/15:1(9Z)/18:1(11Z)/20:1(13Z))
2-MLCL(16:0/16:0/16:0/0:0) => CL(15:1(9Z)/15:1(9Z)/18:1(11Z)/22:0) => CL(15:1(9Z)/15:1(9Z)/18:1(11Z)/22:0)
2-MLCL(16:0/16:0/16:0/0:0) => CL(15:1(9Z)/15:1(9Z)/18:1(11Z)/22:1(11Z))
2-MLCL(16:0/16:0/16:0/0:0) => CL(15:1(9Z)/15:1(9Z)/18:1(11Z)/22:1(9Z))
2-MLCL(16:0/16:0/16:0/0:0) => CL(15:1(9Z)/15:1(9Z)/18:1(11Z)/24:0) => CL(15:1(9Z)/15:1(9Z)/18:1(11Z)/24:0)
2-MLCL(16:0/16:0/16:0/0:0) => CL(15:1(9Z)/15:1(9Z)/18:1(11Z)/24:1(11Z)) => CL(15:1(9Z)/15:1(9Z)/18:1(11Z)/24:1(11Z))
2-MLCL(16:0/16:0/16:0/0:0) => CL(15:1(9Z)/15:1(9Z)/18:1(11Z)/24:1(9Z)) => CL(15:1(9Z)/15:1(9Z)/18:1(11Z)/24:1(9Z))
2-MLCL(16:0/16:0/16:0/0:0) => CL(15:1(9Z)/15:1(9Z)/18:1(9Z)/20:0)
2-MLCL(16:0/16:0/16:0/0:0) => CL(15:1(9Z)/15:1(9Z)/18:1(9Z)/20:1(11Z))
2-MLCL(16:0/16:0/16:0/0:0) => CL(15:1(9Z)/15:1(9Z)/18:1(9Z)/20:1(13Z))
2-MLCL(16:0/16:0/16:0/0:0) => CL(15:1(9Z)/15:1(9Z)/18:1(9Z)/22:0) => CL(15:1(9Z)/15:1(9Z)/18:1(9Z)/22:0)
2-MLCL(16:0/16:0/16:0/0:0) => CL(15:1(9Z)/15:1(9Z)/18:1(9Z)/22:1(11Z)) => CL(15:1(9Z)/15:1(9Z)/18:1(9Z)/22:1(11Z))
2-MLCL(16:0/16:0/16:0/0:0) => CL(15:1(9Z)/15:1(9Z)/18:1(9Z)/22:1(9Z))
2-MLCL(16:0/16:0/16:0/0:0) => CL(15:1(9Z)/15:1(9Z)/18:1(9Z)/24:0)
2-MLCL(16:0/16:0/16:0/0:0) => CL(15:1(9Z)/15:1(9Z)/18:1(9Z)/24:1(11Z)) => CL(15:1(9Z)/15:1(9Z)/18:1(9Z)/24:1(11Z))
2-MLCL(16:0/16:0/16:0/0:0) => CL(15:1(9Z)/15:1(9Z)/18:1(9Z)/24:1(9Z)) => CL(15:1(9Z)/15:1(9Z)/18:1(9Z)/24:1(9Z))
2-MLCL(16:0/16:0/16:0/0:0) => CL(15:1(9Z)/15:1(9Z)/20:0/20:1(11Z)) => CL(15:1(9Z)/15:1(9Z)/20:0/20:1(11Z))
2-MLCL(16:0/16:0/16:0/0:0) => CL(15:1(9Z)/15:1(9Z)/20:0/20:1(13Z))
2-MLCL(16:0/16:0/16:0/0:0) => CL(15:1(9Z)/15:1(9Z)/20:0/22:0) => CL(15:1(9Z)/15:1(9Z)/20:0/22:0)
2-MLCL(16:0/16:0/16:0/0:0) => CL(15:1(9Z)/15:1(9Z)/20:0/22:1(11Z)) => CL(15:1(9Z)/15:1(9Z)/20:0/22:1(11Z))
2-MLCL(16:0/16:0/16:0/0:0) => CL(15:1(9Z)/15:1(9Z)/20:0/22:1(9Z))
2-MLCL(16:0/16:0/16:0/0:0) => CL(15:1(9Z)/15:1(9Z)/20:1(11Z)/22:0)
2-MLCL(16:0/16:0/16:0/0:0) => CL(15:1(9Z)/15:1(9Z)/20:1(11Z)/22:1(11Z))
2-MLCL(16:0/16:0/16:0/0:0) => CL(15:1(9Z)/15:1(9Z)/20:1(11Z)/22:1(9Z)) => CL(15:1(9Z)/15:1(9Z)/20:1(11Z)/22:1(9Z))
2-MLCL(16:0/16:0/16:0/0:0) => CL(15:1(9Z)/15:1(9Z)/20:1(13Z)/22:0)
2-MLCL(16:0/16:0/16:0/0:0) => CL(15:1(9Z)/15:1(9Z)/20:1(13Z)/22:1(11Z)) => CL(15:1(9Z)/15:1(9Z)/20:1(13Z)/22:1(11Z))
2-MLCL(16:0/16:0/16:0/0:0) => CL(15:1(9Z)/15:1(9Z)/20:1(13Z)/22:1(9Z)) => CL(15:1(9Z)/15:1(9Z)/20:1(13Z)/22:1(9Z))
2-MLCL(16:0/16:0/16:0/0:0) => CL(15:1(9Z)/16:0/15:1(11Z)/16:0)
2-MLCL(16:0/16:0/16:0/0:0) => CL(15:1(9Z)/16:0/15:1(9Z)/16:0) => CL(15:1(9Z)/16:0/15:1(9Z)/16:0)
2-MLCL(16:0/16:0/16:0/0:0) => CL(15:1(9Z)/16:0/16:0/23:1(11Z))
2-MLCL(16:0/16:0/16:0/0:0) => CL(15:1(9Z)/16:0/16:0/23:1(9Z))
2-MLCL(16:0/16:0/25:0/0:0) => CL(15:1(9Z)/16:0/16:0/25:0)
2-MLCL(16:0/16:0/16:0/0:0) => CL(15:1(9Z)/16:0/16:0/25:1(11Z)) => CL(15:1(9Z)/16:0/16:0/25:1(11Z))
2-MLCL(16:0/16:0/16:0/0:0) => CL(15:1(9Z)/16:0/16:0/25:1(9Z))
2-MLCL(16:0/16:0/16:0/0:0) => CL(15:1(9Z)/16:0/16:1(11Z)/23:1(11Z)) => CL(15:1(9Z)/16:0/16:1(11Z)/23:1(11Z))
2-MLCL(16:0/16:0/16:0/0:0) => CL(15:1(9Z)/16:0/16:1(11Z)/23:1(9Z)) => CL(15:1(9Z)/16:0/16:1(11Z)/23:1(9Z))
2-MLCL(16:0/16:0/16:0/0:0) => CL(15:1(9Z)/16:0/16:1(11Z)/25:0) => CL(15:1(9Z)/16:0/16:1(11Z)/25:0)
2-MLCL(16:0/16:0/16:0/0:0) => CL(15:1(9Z)/16:0/16:1(11Z)/25:1(11Z)) => CL(15:1(9Z)/16:0/16:1(11Z)/25:1(11Z))
2-MLCL(16:0/16:0/16:0/0:0) => CL(15:1(9Z)/16:0/16:1(11Z)/25:1(9Z)) => CL(15:1(9Z)/16:0/16:1(11Z)/25:1(9Z))
2-MLCL(16:0/16:0/16:0/0:0) => CL(15:1(9Z)/16:0/16:1(9Z)/23:1(11Z)) => CL(15:1(9Z)/16:0/16:1(9Z)/23:1(11Z))
2-MLCL(16:0/16:0/16:0/0:0) => CL(15:1(9Z)/16:0/16:1(9Z)/23:1(9Z))
2-MLCL(16:0/16:0/16:0/0:0) => CL(15:1(9Z)/16:0/16:1(9Z)/25:0)
2-MLCL(16:0/16:0/16:0/0:0) => CL(15:1(9Z)/16:0/16:1(9Z)/25:1(11Z))
2-MLCL(16:0/16:0/16:0/0:0) => CL(15:1(9Z)/16:0/16:1(9Z)/25:1(9Z)) => CL(15:1(9Z)/16:0/16:1(9Z)/25:1(9Z))
2-MLCL(16:0/16:0/16:0/0:0) => CL(15:1(9Z)/16:0/18:0/23:1(11Z)) => CL(15:1(9Z)/16:0/18:0/23:1(11Z))
2-MLCL(16:0/16:0/16:0/0:0) => CL(15:1(9Z)/16:0/18:0/23:1(9Z)) => CL(15:1(9Z)/16:0/18:0/23:1(9Z))
2-MLCL(16:0/16:0/16:0/0:0) => CL(15:1(9Z)/16:0/18:1(11Z)/23:1(11Z))
2-MLCL(16:0/16:0/16:0/0:0) => CL(15:1(9Z)/16:0/18:1(11Z)/23:1(9Z)) => CL(15:1(9Z)/16:0/18:1(11Z)/23:1(9Z))
2-MLCL(16:0/16:0/16:0/0:0) => CL(15:1(9Z)/16:0/18:1(9Z)/23:1(11Z))
2-MLCL(16:0/16:0/16:0/0:0) => CL(15:1(9Z)/16:0/18:1(9Z)/23:1(9Z)) => CL(15:1(9Z)/16:0/18:1(9Z)/23:1(9Z))
2-MLCL(16:0/16:0/16:0/0:0) => CL(15:1(9Z)/16:1(11Z)/15:1(11Z)/16:1(11Z)) => CL(15:1(9Z)/16:1(11Z)/15:1(11Z)/16:1(11Z))
2-MLCL(16:0/16:0/16:0/0:0) => CL(15:1(9Z)/16:1(11Z)/15:1(11Z)/16:1(9Z)) => CL(15:1(9Z)/16:1(11Z)/15:1(11Z)/16:1(9Z))
2-MLCL(16:0/16:0/16:0/0:0) => CL(15:1(9Z)/16:1(11Z)/15:1(9Z)/16:1(11Z))
2-MLCL(16:0/16:0/16:0/0:0) => CL(15:1(9Z)/16:1(11Z)/15:1(9Z)/16:1(9Z)) => CL(15:1(9Z)/16:1(11Z)/15:1(9Z)/16:1(9Z))
2-MLCL(16:0/16:0/16:0/0:0) => CL(15:1(9Z)/16:1(11Z)/16:1(11Z)/23:1(11Z)) => CL(15:1(9Z)/16:1(11Z)/16:1(11Z)/23:1(11Z))
2-MLCL(16:0/16:0/16:0/0:0) => CL(15:1(9Z)/16:1(11Z)/16:1(11Z)/23:1(9Z)) => CL(15:1(9Z)/16:1(11Z)/16:1(11Z)/23:1(9Z))
2-MLCL(16:0/16:0/16:0/0:0) => CL(15:1(9Z)/16:1(11Z)/16:1(11Z)/25:0) => CL(15:1(9Z)/16:1(11Z)/16:1(11Z)/25:0)
2-MLCL(16:0/16:0/16:0/0:0) => CL(15:1(9Z)/16:1(11Z)/16:1(11Z)/25:1(11Z))
2-MLCL(16:0/16:0/16:0/0:0) => CL(15:1(9Z)/16:1(11Z)/16:1(11Z)/25:1(9Z))
2-MLCL(16:0/16:0/16:0/0:0) => CL(15:1(9Z)/16:1(11Z)/16:1(9Z)/23:1(11Z))
2-MLCL(16:0/16:0/16:0/0:0) => CL(15:1(9Z)/16:1(11Z)/16:1(9Z)/23:1(9Z))
2-MLCL(16:0/16:0/16:0/0:0) => CL(15:1(9Z)/16:1(11Z)/16:1(9Z)/25:0)
2-MLCL(16:0/16:0/16:0/0:0) => CL(15:1(9Z)/16:1(11Z)/16:1(9Z)/25:1(11Z)) => CL(15:1(9Z)/16:1(11Z)/16:1(9Z)/25:1(11Z))
2-MLCL(16:0/16:0/16:0/0:0) => CL(15:1(9Z)/16:1(11Z)/16:1(9Z)/25:1(9Z))
2-MLCL(16:0/16:0/16:0/0:0) => CL(15:1(9Z)/16:1(11Z)/18:0/23:1(11Z)) => CL(15:1(9Z)/16:1(11Z)/18:0/23:1(11Z))
2-MLCL(16:0/16:0/16:0/0:0) => CL(15:1(9Z)/16:1(11Z)/18:0/23:1(9Z))
2-MLCL(16:0/16:0/16:0/0:0) => CL(15:1(9Z)/16:1(11Z)/18:1(11Z)/23:1(11Z))
2-MLCL(16:0/16:0/16:0/0:0) => CL(15:1(9Z)/16:1(11Z)/18:1(11Z)/23:1(9Z))
2-MLCL(16:0/16:0/16:0/0:0) => CL(15:1(9Z)/16:1(11Z)/18:1(9Z)/23:1(11Z))
2-MLCL(16:0/16:0/16:0/0:0) => CL(15:1(9Z)/16:1(11Z)/18:1(9Z)/23:1(9Z))
2-MLCL(16:0/16:0/16:0/0:0) => CL(15:1(9Z)/16:1(9Z)/15:1(11Z)/16:1(11Z))
2-MLCL(16:0/16:0/16:0/0:0) => CL(15:1(9Z)/16:1(9Z)/15:1(11Z)/16:1(9Z)) => CL(15:1(9Z)/16:1(9Z)/15:1(11Z)/16:1(9Z))
2-MLCL(16:0/16:0/16:0/0:0) => CL(15:1(9Z)/16:1(9Z)/15:1(9Z)/16:1(11Z))
2-MLCL(16:0/16:0/16:0/0:0) => CL(15:1(9Z)/16:1(9Z)/15:1(9Z)/16:1(9Z))
2-MLCL(16:0/16:0/16:0/0:0) => CL(15:1(9Z)/16:1(9Z)/16:1(11Z)/23:1(11Z)) => CL(15:1(9Z)/16:1(9Z)/16:1(11Z)/23:1(11Z))
2-MLCL(16:0/16:0/16:0/0:0) => CL(15:1(9Z)/16:1(9Z)/16:1(11Z)/23:1(9Z))
2-MLCL(16:0/16:0/16:0/0:0) => CL(15:1(9Z)/16:1(9Z)/16:1(11Z)/25:0) => CL(15:1(9Z)/16:1(9Z)/16:1(11Z)/25:0)
2-MLCL(16:0/16:0/16:0/0:0) => CL(15:1(9Z)/16:1(9Z)/16:1(11Z)/25:1(11Z))
2-MLCL(16:0/16:0/16:0/0:0) => CL(15:1(9Z)/16:1(9Z)/16:1(11Z)/25:1(9Z)) => CL(15:1(9Z)/16:1(9Z)/16:1(11Z)/25:1(9Z))
2-MLCL(16:0/16:0/16:0/0:0) => CL(15:1(9Z)/16:1(9Z)/16:1(9Z)/23:1(11Z))
2-MLCL(16:0/16:0/16:0/0:0) => CL(15:1(9Z)/16:1(9Z)/16:1(9Z)/23:1(9Z))
2-MLCL(16:0/16:0/16:0/0:0) => CL(15:1(9Z)/16:1(9Z)/16:1(9Z)/25:0) => CL(15:1(9Z)/16:1(9Z)/16:1(9Z)/25:0)
2-MLCL(16:0/16:0/16:0/0:0) => CL(15:1(9Z)/16:1(9Z)/16:1(9Z)/25:1(11Z))
2-MLCL(16:0/16:0/16:0/0:0) => CL(15:1(9Z)/16:1(9Z)/16:1(9Z)/25:1(9Z))
2-MLCL(16:0/16:0/16:0/0:0) => CL(15:1(9Z)/16:1(9Z)/18:0/23:1(11Z)) => CL(15:1(9Z)/16:1(9Z)/18:0/23:1(11Z))
2-MLCL(16:0/16:0/16:0/0:0) => CL(15:1(9Z)/16:1(9Z)/18:0/23:1(9Z))
2-MLCL(16:0/16:0/16:0/0:0) => CL(15:1(9Z)/16:1(9Z)/18:1(11Z)/23:1(11Z))
2-MLCL(16:0/16:0/16:0/0:0) => CL(15:1(9Z)/16:1(9Z)/18:1(11Z)/23:1(9Z)) => CL(15:1(9Z)/16:1(9Z)/18:1(11Z)/23:1(9Z))
2-MLCL(16:0/16:0/16:0/0:0) => CL(15:1(9Z)/16:1(9Z)/18:1(9Z)/23:1(11Z)) => CL(15:1(9Z)/16:1(9Z)/18:1(9Z)/23:1(11Z))
2-MLCL(16:0/16:0/16:0/0:0) => CL(15:1(9Z)/16:1(9Z)/18:1(9Z)/23:1(9Z)) => CL(15:1(9Z)/16:1(9Z)/18:1(9Z)/23:1(9Z))
2-MLCL(16:0/16:0/16:0/0:0) => CL(15:1(9Z)/18:0/15:1(11Z)/18:0) => CL(15:1(9Z)/18:0/15:1(11Z)/18:0)
2-MLCL(16:0/16:0/16:0/0:0) => CL(15:1(9Z)/18:0/15:1(9Z)/18:0) => CL(15:1(9Z)/18:0/15:1(9Z)/18:0)
2-MLCL(16:0/16:0/16:0/0:0) => CL(15:1(9Z)/18:1(11Z)/15:1(11Z)/18:1(11Z)) => CL(15:1(9Z)/18:1(11Z)/15:1(11Z)/18:1(11Z))
2-MLCL(16:0/16:0/16:0/0:0) => CL(15:1(9Z)/18:1(11Z)/15:1(11Z)/18:1(9Z))
2-MLCL(16:0/16:0/16:0/0:0) => CL(15:1(9Z)/18:1(11Z)/15:1(9Z)/18:1(11Z)) => CL(15:1(9Z)/18:1(11Z)/15:1(9Z)/18:1(11Z))
2-MLCL(16:0/16:0/16:0/0:0) => CL(15:1(9Z)/18:1(11Z)/15:1(9Z)/18:1(9Z))
2-MLCL(16:0/16:0/16:0/0:0) => CL(15:1(9Z)/18:1(9Z)/15:1(11Z)/18:1(11Z))
2-MLCL(16:0/16:0/16:0/0:0) => CL(15:1(9Z)/18:1(9Z)/15:1(11Z)/18:1(9Z))
2-MLCL(16:0/16:0/16:0/0:0) => CL(15:1(9Z)/18:1(9Z)/15:1(9Z)/18:1(11Z))
2-MLCL(16:0/16:0/16:0/0:0) => CL(15:1(9Z)/18:1(9Z)/15:1(9Z)/18:1(9Z))
2-MLCL(16:0/16:0/16:0/0:0) => CL(15:1(9Z)/20:0/15:1(11Z)/20:0) => CL(15:1(9Z)/20:0/15:1(11Z)/20:0)
2-MLCL(16:0/16:0/16:0/0:0) => CL(15:1(9Z)/20:0/15:1(9Z)/20:0) => CL(15:1(9Z)/20:0/15:1(9Z)/20:0)
2-MLCL(16:0/16:0/16:0/0:0) => CL(15:1(9Z)/20:1(11Z)/15:1(11Z)/20:1(11Z))
2-MLCL(16:0/16:0/16:0/0:0) => CL(15:1(9Z)/20:1(11Z)/15:1(11Z)/20:1(13Z))
2-MLCL(16:0/16:0/16:0/0:0) => CL(15:1(9Z)/20:1(11Z)/15:1(9Z)/20:1(11Z))
2-MLCL(16:0/16:0/16:0/0:0) => CL(15:1(9Z)/20:1(11Z)/15:1(9Z)/20:1(13Z)) => CL(15:1(9Z)/20:1(11Z)/15:1(9Z)/20:1(13Z))
2-MLCL(16:0/16:0/16:0/0:0) => CL(15:1(9Z)/20:1(13Z)/15:1(11Z)/20:1(11Z)) => CL(15:1(9Z)/20:1(13Z)/15:1(11Z)/20:1(11Z))
2-MLCL(16:0/16:0/16:0/0:0) => CL(15:1(9Z)/20:1(13Z)/15:1(11Z)/20:1(13Z)) => CL(15:1(9Z)/20:1(13Z)/15:1(11Z)/20:1(13Z))
2-MLCL(16:0/16:0/16:0/0:0) => CL(15:1(9Z)/20:1(13Z)/15:1(9Z)/20:1(11Z)) => CL(15:1(9Z)/20:1(13Z)/15:1(9Z)/20:1(11Z))
2-MLCL(16:0/16:0/16:0/0:0) => CL(15:1(9Z)/20:1(13Z)/15:1(9Z)/20:1(13Z)) => CL(15:1(9Z)/20:1(13Z)/15:1(9Z)/20:1(13Z))
2-MLCL(16:0/16:0/16:0/0:0) => CL(16:0/16:0/16:0/16:1(11Z))
2-MLCL(16:0/16:0/16:0/0:0) => CL(16:0/16:0/16:0/16:1(9Z)) => CL(16:0/16:0/16:0/16:1(9Z))
2-MLCL(16:0/16:0/18:0/0:0) => CL(16:0/16:0/16:0/18:0)
2-MLCL(16:0/16:0/16:0/0:0) => CL(16:0/16:0/16:0/18:1(11Z))
2-MLCL(16:0/16:0/16:0/0:0) => CL(16:0/16:0/16:0/18:1(9Z)) => CL(16:0/16:0/16:0/18:1(9Z))
2-MLCL(16:0/16:0/20:0/0:0) => CL(16:0/16:0/16:0/20:0)
2-MLCL(16:0/16:0/16:0/0:0) => CL(16:0/16:0/16:0/20:1(11Z)) => CL(16:0/16:0/16:0/20:1(11Z))
2-MLCL(16:0/16:0/16:0/0:0) => CL(16:0/16:0/16:0/20:1(13Z))
2-MLCL(16:0/16:0/22:0/0:0) => CL(16:0/16:0/16:0/22:0) => CL(16:0/16:0/16:0/22:0)
2-MLCL(16:0/16:0/16:0/0:0) => CL(16:0/16:0/16:0/22:1(11Z))
2-MLCL(16:0/16:0/16:0/0:0) => CL(16:0/16:0/16:0/22:1(9Z)) => CL(16:0/16:0/16:0/22:1(9Z))
2-MLCL(16:0/16:0/24:0/0:0) => CL(16:0/16:0/16:0/24:0)
2-MLCL(16:0/16:0/16:0/0:0) => CL(16:0/16:0/16:0/24:1(11Z)) => CL(16:0/16:0/16:0/24:1(11Z))
2-MLCL(16:0/16:0/16:0/0:0) => CL(16:0/16:0/16:0/24:1(9Z))
2-MLCL(16:0/16:0/16:0/0:0) => CL(16:0/16:0/16:1(11Z)/18:0) => CL(16:0/16:0/16:1(11Z)/18:0)
2-MLCL(16:0/16:0/16:0/0:0) => CL(16:0/16:0/16:1(11Z)/18:1(11Z))
2-MLCL(16:0/16:0/16:0/0:0) => CL(16:0/16:0/16:1(11Z)/18:1(9Z))
2-MLCL(16:0/16:0/16:0/0:0) => CL(16:0/16:0/16:1(11Z)/20:0)
2-MLCL(16:0/16:0/16:0/0:0) => CL(16:0/16:0/16:1(11Z)/20:1(11Z))
2-MLCL(16:0/16:0/16:0/0:0) => CL(16:0/16:0/16:1(11Z)/20:1(13Z)) => CL(16:0/16:0/16:1(11Z)/20:1(13Z))
2-MLCL(16:0/16:0/16:0/0:0) => CL(16:0/16:0/16:1(11Z)/22:0)
2-MLCL(16:0/16:0/16:0/0:0) => CL(16:0/16:0/16:1(11Z)/22:1(11Z))
2-MLCL(16:0/16:0/16:0/0:0) => CL(16:0/16:0/16:1(11Z)/22:1(9Z))
2-MLCL(16:0/16:0/16:0/0:0) => CL(16:0/16:0/16:1(11Z)/24:0) => CL(16:0/16:0/16:1(11Z)/24:0)
2-MLCL(16:0/16:0/16:0/0:0) => CL(16:0/16:0/16:1(11Z)/24:1(11Z)) => CL(16:0/16:0/16:1(11Z)/24:1(11Z))
2-MLCL(16:0/16:0/16:0/0:0) => CL(16:0/16:0/16:1(11Z)/24:1(9Z))
2-MLCL(16:0/16:0/16:0/0:0) => CL(16:0/16:0/16:1(9Z)/18:0) => CL(16:0/16:0/16:1(9Z)/18:0)
2-MLCL(16:0/16:0/16:0/0:0) => CL(16:0/16:0/16:1(9Z)/18:1(11Z))
2-MLCL(16:0/16:0/16:0/0:0) => CL(16:0/16:0/16:1(9Z)/18:1(9Z)) => CL(16:0/16:0/16:1(9Z)/18:1(9Z))
2-MLCL(16:0/16:0/16:0/0:0) => CL(16:0/16:0/16:1(9Z)/20:0)
2-MLCL(16:0/16:0/16:0/0:0) => CL(16:0/16:0/16:1(9Z)/20:1(11Z))
2-MLCL(16:0/16:0/16:0/0:0) => CL(16:0/16:0/16:1(9Z)/20:1(13Z)) => CL(16:0/16:0/16:1(9Z)/20:1(13Z))
2-MLCL(16:0/16:0/16:0/0:0) => CL(16:0/16:0/16:1(9Z)/22:0) => CL(16:0/16:0/16:1(9Z)/22:0)
2-MLCL(16:0/16:0/16:0/0:0) => CL(16:0/16:0/16:1(9Z)/22:1(11Z)) => CL(16:0/16:0/16:1(9Z)/22:1(11Z))
2-MLCL(16:0/16:0/16:0/0:0) => CL(16:0/16:0/16:1(9Z)/22:1(9Z)) => CL(16:0/16:0/16:1(9Z)/22:1(9Z))
2-MLCL(16:0/16:0/16:0/0:0) => CL(16:0/16:0/16:1(9Z)/24:0) => CL(16:0/16:0/16:1(9Z)/24:0)
2-MLCL(16:0/16:0/16:0/0:0) => CL(16:0/16:0/16:1(9Z)/24:1(11Z))
2-MLCL(16:0/16:0/16:0/0:0) => CL(16:0/16:0/16:1(9Z)/24:1(9Z))
2-MLCL(16:0/16:0/18:0/0:0) => CL(16:0/16:0/18:0/18:1(11Z))
2-MLCL(16:0/16:0/18:0/0:0) => CL(16:0/16:0/18:0/18:1(9Z))
2-MLCL(16:0/18:0/20:0/0:0) => CL(16:0/16:0/18:0/20:0)
2-MLCL(16:0/16:0/18:0/0:0) => CL(16:0/16:0/18:0/20:1(11Z)) => CL(16:0/16:0/18:0/20:1(11Z))
2-MLCL(16:0/16:0/18:0/0:0) => CL(16:0/16:0/18:0/20:1(13Z)) => CL(16:0/16:0/18:0/20:1(13Z))
2-MLCL(16:0/18:0/22:0/0:0) => CL(16:0/16:0/18:0/22:0)
2-MLCL(16:0/16:0/18:0/0:0) => CL(16:0/16:0/18:0/22:1(11Z))
2-MLCL(16:0/16:0/18:0/0:0) => CL(16:0/16:0/18:0/22:1(9Z)) => CL(16:0/16:0/18:0/22:1(9Z))
2-MLCL(16:0/16:0/16:0/0:0) => CL(16:0/16:0/18:1(11Z)/20:0)
2-MLCL(16:0/16:0/16:0/0:0) => CL(16:0/16:0/18:1(11Z)/20:1(11Z)) => CL(16:0/16:0/18:1(11Z)/20:1(11Z))
2-MLCL(16:0/16:0/16:0/0:0) => CL(16:0/16:0/18:1(11Z)/20:1(13Z)) => CL(16:0/16:0/18:1(11Z)/20:1(13Z))
2-MLCL(16:0/16:0/16:0/0:0) => CL(16:0/16:0/18:1(11Z)/22:0) => CL(16:0/16:0/18:1(11Z)/22:0)
2-MLCL(16:0/16:0/16:0/0:0) => CL(16:0/16:0/18:1(11Z)/22:1(11Z))
2-MLCL(16:0/16:0/16:0/0:0) => CL(16:0/16:0/18:1(11Z)/22:1(9Z)) => CL(16:0/16:0/18:1(11Z)/22:1(9Z))
2-MLCL(16:0/16:0/16:0/0:0) => CL(16:0/16:0/18:1(9Z)/20:0) => CL(16:0/16:0/18:1(9Z)/20:0)
2-MLCL(16:0/16:0/16:0/0:0) => CL(16:0/16:0/18:1(9Z)/20:1(11Z)) => CL(16:0/16:0/18:1(9Z)/20:1(11Z))
2-MLCL(16:0/16:0/16:0/0:0) => CL(16:0/16:0/18:1(9Z)/20:1(13Z)) => CL(16:0/16:0/18:1(9Z)/20:1(13Z))
2-MLCL(16:0/16:0/16:0/0:0) => CL(16:0/16:0/18:1(9Z)/22:0)
2-MLCL(16:0/16:0/16:0/0:0) => CL(16:0/16:0/18:1(9Z)/22:1(11Z))
2-MLCL(16:0/16:0/16:0/0:0) => CL(16:0/16:0/18:1(9Z)/22:1(9Z)) => CL(16:0/16:0/18:1(9Z)/22:1(9Z))
2-MLCL(16:0/16:0/20:0/0:0) => CL(16:0/16:0/20:0/20:1(11Z))
2-MLCL(16:0/16:0/20:0/0:0) => CL(16:0/16:0/20:0/20:1(13Z)) => CL(16:0/16:0/20:0/20:1(13Z))
2-MLCL(16:0/16:0/16:0/0:0) => CL(16:0/16:1(11Z)/16:0/16:1(11Z))
2-MLCL(16:0/16:0/16:0/0:0) => CL(16:0/16:1(11Z)/16:0/16:1(9Z)) => CL(16:0/16:1(11Z)/16:0/16:1(9Z))
2-MLCL(16:0/16:0/16:0/0:0) => CL(16:0/16:1(11Z)/16:1(11Z)/16:1(11Z)) => CL(16:0/16:1(11Z)/16:1(11Z)/16:1(11Z))
2-MLCL(16:0/16:0/16:0/0:0) => CL(16:0/16:1(11Z)/16:1(11Z)/16:1(9Z))
2-MLCL(16:0/16:0/16:0/0:0) => CL(16:0/16:1(11Z)/16:1(11Z)/18:0) => CL(16:0/16:1(11Z)/16:1(11Z)/18:0)
2-MLCL(16:0/16:0/16:0/0:0) => CL(16:0/16:1(11Z)/16:1(11Z)/18:1(11Z))
2-MLCL(16:0/16:0/16:0/0:0) => CL(16:0/16:1(11Z)/16:1(11Z)/18:1(9Z))
2-MLCL(16:0/16:0/16:0/0:0) => CL(16:0/16:1(11Z)/16:1(11Z)/20:0)
2-MLCL(16:0/16:0/16:0/0:0) => CL(16:0/16:1(11Z)/16:1(11Z)/20:1(11Z)) => CL(16:0/16:1(11Z)/16:1(11Z)/20:1(11Z))
2-MLCL(16:0/16:0/16:0/0:0) => CL(16:0/16:1(11Z)/16:1(11Z)/20:1(13Z)) => CL(16:0/16:1(11Z)/16:1(11Z)/20:1(13Z))
2-MLCL(16:0/16:0/16:0/0:0) => CL(16:0/16:1(11Z)/16:1(11Z)/22:0) => CL(16:0/16:1(11Z)/16:1(11Z)/22:0)
2-MLCL(16:0/16:0/16:0/0:0) => CL(16:0/16:1(11Z)/16:1(11Z)/22:1(11Z)) => CL(16:0/16:1(11Z)/16:1(11Z)/22:1(11Z))
2-MLCL(16:0/16:0/16:0/0:0) => CL(16:0/16:1(11Z)/16:1(11Z)/22:1(9Z)) => CL(16:0/16:1(11Z)/16:1(11Z)/22:1(9Z))
2-MLCL(16:0/16:0/16:0/0:0) => CL(16:0/16:1(11Z)/16:1(11Z)/24:0)
2-MLCL(16:0/16:0/16:0/0:0) => CL(16:0/16:1(11Z)/16:1(11Z)/24:1(11Z))
2-MLCL(16:0/16:0/16:0/0:0) => CL(16:0/16:1(11Z)/16:1(11Z)/24:1(9Z)) => CL(16:0/16:1(11Z)/16:1(11Z)/24:1(9Z))
2-MLCL(16:0/16:0/16:0/0:0) => CL(16:0/16:1(11Z)/16:1(9Z)/16:1(11Z))
2-MLCL(16:0/16:0/16:0/0:0) => CL(16:0/16:1(11Z)/16:1(9Z)/16:1(9Z)) => CL(16:0/16:1(11Z)/16:1(9Z)/16:1(9Z))
2-MLCL(16:0/16:0/16:0/0:0) => CL(16:0/16:1(11Z)/16:1(9Z)/18:0)
2-MLCL(16:0/16:0/16:0/0:0) => CL(16:0/16:1(11Z)/16:1(9Z)/18:1(11Z))
2-MLCL(16:0/16:0/16:0/0:0) => CL(16:0/16:1(11Z)/16:1(9Z)/18:1(9Z)) => CL(16:0/16:1(11Z)/16:1(9Z)/18:1(9Z))
2-MLCL(16:0/16:0/16:0/0:0) => CL(16:0/16:1(11Z)/16:1(9Z)/20:0) => CL(16:0/16:1(11Z)/16:1(9Z)/20:0)
2-MLCL(16:0/16:0/16:0/0:0) => CL(16:0/16:1(11Z)/16:1(9Z)/20:1(11Z))
2-MLCL(16:0/16:0/16:0/0:0) => CL(16:0/16:1(11Z)/16:1(9Z)/20:1(13Z))
2-MLCL(16:0/16:0/16:0/0:0) => CL(16:0/16:1(11Z)/16:1(9Z)/22:0)
2-MLCL(16:0/16:0/16:0/0:0) => CL(16:0/16:1(11Z)/16:1(9Z)/22:1(11Z))
2-MLCL(16:0/16:0/16:0/0:0) => CL(16:0/16:1(11Z)/16:1(9Z)/22:1(9Z)) => CL(16:0/16:1(11Z)/16:1(9Z)/22:1(9Z))
2-MLCL(16:0/16:0/16:0/0:0) => CL(16:0/16:1(11Z)/16:1(9Z)/24:0)
2-MLCL(16:0/16:0/16:0/0:0) => CL(16:0/16:1(11Z)/16:1(9Z)/24:1(11Z)) => CL(16:0/16:1(11Z)/16:1(9Z)/24:1(11Z))
2-MLCL(16:0/16:0/16:0/0:0) => CL(16:0/16:1(11Z)/16:1(9Z)/24:1(9Z))
2-MLCL(16:0/16:0/16:0/0:0) => CL(16:0/16:1(11Z)/18:0/18:0)
2-MLCL(16:0/16:0/16:0/0:0) => CL(16:0/16:1(11Z)/18:0/18:1(11Z))
2-MLCL(16:0/16:0/16:0/0:0) => CL(16:0/16:1(11Z)/18:0/18:1(9Z)) => CL(16:0/16:1(11Z)/18:0/18:1(9Z))
2-MLCL(16:0/16:0/16:0/0:0) => CL(16:0/16:1(11Z)/18:0/20:0) => CL(16:0/16:1(11Z)/18:0/20:0)
2-MLCL(16:0/16:0/16:0/0:0) => CL(16:0/16:1(11Z)/18:0/20:1(11Z))
2-MLCL(16:0/16:0/16:0/0:0) => CL(16:0/16:1(11Z)/18:0/20:1(13Z))
2-MLCL(16:0/16:0/16:0/0:0) => CL(16:0/16:1(11Z)/18:0/22:0) => CL(16:0/16:1(11Z)/18:0/22:0)
2-MLCL(16:0/16:0/16:0/0:0) => CL(16:0/16:1(9Z)/16:0/16:1(11Z))
2-MLCL(16:0/16:0/16:0/0:0) => CL(16:0/16:1(9Z)/16:0/16:1(9Z))
2-MLCL(16:0/16:0/16:0/0:0) => CL(16:0/16:1(9Z)/16:1(11Z)/16:1(11Z)) => CL(16:0/16:1(9Z)/16:1(11Z)/16:1(11Z))
2-MLCL(16:0/16:0/16:0/0:0) => CL(16:0/16:1(9Z)/16:1(11Z)/16:1(9Z))
2-MLCL(16:0/16:0/16:0/0:0) => CL(16:0/16:1(9Z)/16:1(11Z)/18:0)
2-MLCL(16:0/16:0/16:0/0:0) => CL(16:0/16:1(9Z)/16:1(11Z)/18:1(11Z)) => CL(16:0/16:1(9Z)/16:1(11Z)/18:1(11Z))
2-MLCL(16:0/16:0/16:0/0:0) => CL(16:0/16:1(9Z)/16:1(11Z)/18:1(9Z))
2-MLCL(16:0/16:0/16:0/0:0) => CL(16:0/16:1(9Z)/16:1(11Z)/20:0)
2-MLCL(16:0/16:0/16:0/0:0) => CL(16:0/16:1(9Z)/16:1(11Z)/20:1(11Z))
2-MLCL(16:0/16:0/16:0/0:0) => CL(16:0/16:1(9Z)/16:1(11Z)/20:1(13Z))
2-MLCL(16:0/16:0/16:0/0:0) => CL(16:0/16:1(9Z)/16:1(11Z)/22:0) => CL(16:0/16:1(9Z)/16:1(11Z)/22:0)
2-MLCL(16:0/16:0/16:0/0:0) => CL(16:0/16:1(9Z)/16:1(11Z)/22:1(11Z))
2-MLCL(16:0/16:0/16:0/0:0) => CL(16:0/16:1(9Z)/16:1(11Z)/22:1(9Z)) => CL(16:0/16:1(9Z)/16:1(11Z)/22:1(9Z))
2-MLCL(16:0/16:0/16:0/0:0) => CL(16:0/16:1(9Z)/16:1(11Z)/24:0)
2-MLCL(16:0/16:0/16:0/0:0) => CL(16:0/16:1(9Z)/16:1(11Z)/24:1(11Z))
2-MLCL(16:0/16:0/16:0/0:0) => CL(16:0/16:1(9Z)/16:1(11Z)/24:1(9Z))
2-MLCL(16:0/16:0/16:0/0:0) => CL(16:0/16:1(9Z)/16:1(9Z)/16:1(11Z))
2-MLCL(16:0/16:0/16:0/0:0) => CL(16:0/16:1(9Z)/16:1(9Z)/16:1(9Z))
2-MLCL(16:0/16:0/16:0/0:0) => CL(16:0/16:1(9Z)/16:1(9Z)/18:0) => CL(16:0/16:1(9Z)/16:1(9Z)/18:0)
2-MLCL(16:0/16:0/16:0/0:0) => CL(16:0/16:1(9Z)/16:1(9Z)/18:1(11Z))
2-MLCL(16:0/16:0/16:0/0:0) => CL(16:0/16:1(9Z)/16:1(9Z)/18:1(9Z))